IL2 (interleukin 2)
Signalling relations curated in SPIKE. Organism: Homo sapiens.

- Upstream: CREB1 activates (+) IL2 by transcription regulation [Wen 2010, PMID 21084670]
- Upstream: FOXP1 regulates (effect not stated) IL2 by transcription regulation [Wang 2003, PMID 12692134]
- Upstream: AP-1_I activates (+) IL2 by transcription regulation. T cells [Schafer 2003, PMID 12649301]
- Interacts with: IL2RG [PMID 1631559]; IL2RB [PMID 3095922]; IL2RA [PMID 6815536]